RNU7-63P (Homo sapiens): relations recorded in Comparative Toxicogenomics Database

RNU7-63P is affected by sodium arsenite [PMID 25879800].